# hsa-miR-4306

Organism: Homo sapiens
Source: miRTarBase
Content: experimentally tested microRNA to target interactions; genes are those of the organism named

Weak evidence from HITS-CLIP, PMID 19536157 (6):
BHLHA15, C10orf105, H2BC26, IFTAP, SLC38A1, TAOK1

Weak evidence from HITS-CLIP, PMID 22927820 (1):
PKD1

Weak evidence from HITS-CLIP, PMID 23313552 (6):
- ARID5B (AT-rich interaction domain 5B)
- ATP6AP1 (ATPase H+ transporting accessory protein 1)
- CAPZB (capping actin protein of muscle Z-line subunit beta)
- PHLDA2 (pleckstrin homology like domain family A member 2)
- STK38 (serine/threonine kinase 38)
- ZBTB44 (zinc finger and BTB domain containing 44)

Weak evidence from HITS-CLIP, PMID 23824327 (4):
CD180, FAM53C, PKNOX2, UMPS

Weak evidence from HITS-CLIP, PMID 24906430 (1):
BTBD9

Weak evidence from HITS-CLIP, PMID 27418678 (2):
IFFO2, NEUROD1

Weak evidence from PAR-CLIP, PMID 20371350 (20):
KAT7, IGFBP5, DCUN1D3, LPCAT3, UBE2V1, GFPT1, CNTNAP2, CSF1, PEDS1-UBE2V1, SLC30A7, SLC31A1, LY6H, TMEM109, PRELP, RPP25, PEDS1, TMEM184A, PLAGL2, RAB40C, FAM228A

Weak evidence from PAR-CLIP, PMID 21572407 (8):
CCND2, COCH, ENPP5, INCENP, MRPL34, PLPP3, SUOX, TXLNG

Weak evidence from PAR-CLIP, PMID 22012620 (2):
MDM2, TMEM86A

Weak evidence from PAR-CLIP, PMID 22100165 (3):
ST6GAL2 OAS2 HDX

Weak evidence from PAR-CLIP, PMID 22291592 (1):
EDAR

Weak evidence from PAR-CLIP, PMID 23446348 (9):
FAM241A, RAMAC, CALM3, RAB32, KIF6, TIGIT, BACH1, SHISA9, RAB5B

Weak evidence from PAR-CLIP, PMID 23592263 (117):
- CASKIN1 (CASK interacting protein 1)
- CNOT6L (CCR4-NOT transcription complex subunit 6 like)
- ARHGAP39 (Rho GTPase activating protein 39)
- MEX3A (mex-3 RNA binding family member A)
- TAGLN2 (transgelin 2)
- RAPGEF1 (Rap guanine nucleotide exchange factor 1)
- USF3 (upstream transcription factor family member 3)
- SACK1G (scaffolding CK1 anchoring protein G)
- KBTBD3 (kelch repeat and BTB domain containing 3)
- POU2F1 (POU class 2 homeobox 1)
- BNC2 (basonuclin zinc finger protein 2)
- EFNA1 (ephrin A1)
- GPR137C (G protein-coupled receptor 137C)
- PRRT2 (proline rich transmembrane protein 2)
- STX6 (syntaxin 6)
- TMEM214 (transmembrane protein 214)
- ZC3H12B (zinc finger CCCH-type containing 12B)
- TSPYL4 (TSPY like 4)
- GRWD1 (glutamate rich WD repeat containing 1)
- BTBD3 (BTB domain containing 3)
- AFF2 (ALF transcription elongation factor 2)
- TM9SF1 (transmembrane 9 superfamily member 1)
- DNAJC10 (DnaJ heat shock protein family (Hsp40) member C10)
- ARHGEF6 (Rac/Cdc42 guanine nucleotide exchange factor 6)
- MYH14 (myosin heavy chain 14)
- MCRIP1 (MAPK regulated corepressor interacting protein 1)
- GATA6 (GATA binding protein 6)
- CYP2W1 (cytochrome P450 family 2 subfamily W member 1)
- SYT7 (synaptotagmin 7)
- HACE1 (HECT domain and ankyrin repeat containing E3 ubiquitin protein ligase 1)
- TFDP1 (transcription factor Dp-1)
- PABPC1L2A (poly(A) binding protein cytoplasmic 1 like 2A)
- AGO2 (argonaute RISC catalytic component 2)
- PDE4A (phosphodiesterase 4A)
- WDTC1 (WD and tetratricopeptide repeats 1)
- ZNF385A (zinc finger protein 385A)
- METTL22 (methyltransferase 22, Kin17 lysine)
- KLF16 (KLF transcription factor 16)
- BTG2 (BTG anti-proliferation factor 2)
- ELAVL3 (ELAV like RNA binding protein 3)
- USB1 (U6 snRNA biogenesis phosphodiesterase 1)
- TMPRSS5 (transmembrane serine protease 5)
- AHCYL2 (adenosylhomocysteinase like 2)
- EPS15L1 (epidermal growth factor receptor pathway substrate 15 like 1)
- DUSP7 (dual specificity phosphatase 7)
- ZNF561 (zinc finger protein 561)
- MIEF1 (mitochondrial elongation factor 1)
- DLGAP4 (DLG associated protein 4)
- MRAS (muscle RAS oncogene homolog)
- GXYLT2 (glucoside xylosyltransferase 2)
- SAMD4B (sterile alpha motif domain containing 4B)
- PPP2R1B (protein phosphatase 2 scaffold subunit Abeta)
- SLITRK5 (SLIT and NTRK like family member 5)
- IGDCC4 (immunoglobulin superfamily DCC subclass member 4)
- SUGT1 (SGT1 assembly cochaperone of MIS12 kinetochore complex)
- SBK1 (SH3 domain binding kinase 1)
- POGK (pogo transposable element derived with KRAB domain)
- PABPC1L2B (poly(A) binding protein cytoplasmic 1 like 2B)
- TNRC6A (trinucleotide repeat containing adaptor 6A)
- TBC1D13 (TBC1 domain family member 13)
- GFRAL (GDNF family receptor alpha like)
- ALDH9A1 (aldehyde dehydrogenase 9 family member A1)
- CSNK1E (casein kinase 1 epsilon)
- MYBL1 (MYB proto-oncogene like 1)
- TEX261 (testis expressed 261)
- DPF1 (double PHD fingers 1)
- POTED (POTE ankyrin domain family member D)
- G3BP1 (G3BP stress granule assembly factor 1)
- NRG4 (neuregulin 4)
- ILRUN (inflammation and lipid regulator with UBA-like and NBR1-like domains)
- VPS39 (VPS39 subunit of HOPS complex)
- PTGR3 (prostaglandin reductase 3)
- GLI4 (GLI family zinc finger 4)
- HSD11B1L (hydroxysteroid 11-beta dehydrogenase 1 like)
- ABCC5 (ATP binding cassette subfamily C member 5)
- MIMS1 (mitochondrial inner membrane structural 1)
- ARID1A (AT-rich interaction domain 1A)
- CDK14 (cyclin dependent kinase 14)
- B4GALT5 (beta-1,4-galactosyltransferase 5)
- ADD2 (adducin 2)
- SYT2 (synaptotagmin 2)
- CREB3L2 (cAMP responsive element binding protein 3 like 2)
- IP6K1 (inositol hexakisphosphate kinase 1)
- TIGD5 (tigger transposable element derived 5)
- BASP1 (brain abundant membrane attached signal protein 1)
- TP53 (tumor protein p53)
- KHSRP (KH-type splicing regulatory protein)
- IQSEC2 (IQ motif and Sec7 domain ArfGEF 2)
- ELOVL1 (ELOVL fatty acid elongase 1)
- TMOD3 (tropomodulin 3)
- LRP3 (LDL receptor related protein 3)
- ENTPD7 (ectonucleoside triphosphate diphosphohydrolase 7)
- HHIP (hedgehog interacting protein)
- MRE11 (MRE11 double strand break repair nuclease)
- SCD (stearoyl-CoA desaturase)
- PSME3 (proteasome activator subunit 3)
- B4GALT1 (beta-1,4-galactosyltransferase 1)
- SOD2 (superoxide dismutase 2)
- CCDC86 (coiled-coil domain containing 86)
- ZNF444 (zinc finger protein 444)
- CHST11 (carbohydrate sulfotransferase 11)
- RANBP10 (RAN binding protein 10)
- GDF5-AS1 (GDF5 antisense RNA 1)
- SLC25A28 (solute carrier family 25 member 28)
- HAAO (3-hydroxyanthranilate 3,4-dioxygenase)
- SREBF2 (sterol regulatory element binding transcription factor 2)
- SLC29A2 (solute carrier family 29 member 2)
- CHRDL1 (chordin like 1)
- ARIH1 (ariadne RBR E3 ubiquitin protein ligase 1)
- SLC26A9 (solute carrier family 26 member 9)
- CADM1 (cell adhesion molecule 1)
- TLE3 (TLE family member 3, transcriptional corepressor)
- SPATA2 (spermatogenesis associated 2)
- EIF5AL1 (eukaryotic translation initiation factor 5A like 1)
- DLX6 (distal-less homeobox 6)
- AMOTL2 (angiomotin like 2)
- ZFYVE27 (zinc finger FYVE-type containing 27)

Weak evidence from PAR-CLIP, PMID 24398324 (9):
ANKRD45, CCDC88A, HOXC6, IKBKG, RBPJL, SRCAP, TERB2, ZC3H11A, ZNF606

Weak evidence from PAR-CLIP, PMID 26701625 (47):
- CBX6 (chromobox 6)
- SLC6A17 (solute carrier family 6 member 17)
- ATXN1L (ataxin 1 like)
- HOXB6 (homeobox B6)
- HNRNPA0 (heterogeneous nuclear ribonucleoprotein A0)
- CGN (cingulin)
- PKM (pyruvate kinase M1/2)
- ZNF251 (zinc finger protein 251)
- RAB1B (RAB1B, member RAS oncogene family)
- COL1A1 (collagen type I alpha 1 chain)
- SOCS7 (suppressor of cytokine signaling 7)
- WSB2 (WD repeat and SOCS box containing 2)
- LUZP1 (leucine zipper protein 1)
- MLF2 (myeloid leukemia factor 2)
- TGFBR3L (transforming growth factor beta receptor 3 like)
- SUPT4H1 (SPT4 homolog, DSIF elongation factor subunit)
- FZD7 (frizzled class receptor 7)
- TM9SF4 (transmembrane 9 superfamily member 4)
- SF1 (splicing factor 1)
- DLG5 (discs large MAGUK scaffold protein 5)
- PFKFB3 (6-phosphofructo-2-kinase/fructose-2,6-biphosphatase 3)
- CAPNS1 (calpain small subunit 1)
- CELF1 (CUGBP Elav-like family member 1)
- ATAD3C (ATPase family AAA domain containing 3C)
- LASP1 (LIM and SH3 protein 1)
- PTPA (protein phosphatase 2 phosphatase activator)
- GPR107 (G protein-coupled receptor 107)
- RALBP1 (ralA binding protein 1)
- EIF4H (eukaryotic translation initiation factor 4H)
- E2F6 (E2F transcription factor 6)
- PLCD1 (phospholipase C delta 1)
- ITM2C (integral membrane protein 2C)
- RBM38 (RNA binding motif protein 38)
- FOSL1 (FOS like 1, AP-1 transcription factor subunit)
- PPP2R5D (protein phosphatase 2 regulatory subunit B'delta)
- CEBPB (CCAAT enhancer binding protein beta)
- PTMA (prothymosin alpha)
- ONECUT3 (one cut homeobox 3)
- KDM2A (lysine demethylase 2A)
- PTK7 (protein tyrosine kinase 7 (inactive))
- PLD3 (phospholipase D family member 3)
- NAB2 (NGFI-A binding protein 2)
- SETD1B (SET domain containing 1B, histone lysine methyltransferase)
- SELENON (selenoprotein N)
- CDC37 (cell division cycle 37, HSP90 cochaperone)
- FGFR1 (fibroblast growth factor receptor 1)
- SRD5A3 (steroid 5 alpha-reductase 3)

Weak evidence from PAR-CLIP, PMID 27292025 (13):
GIPC1, ISCU, LNPEP, MDC1, MICAL2, MORC4, MRPS21, PDZD4, SFMBT2, SIGLEC10, SLC7A8, TMEM9, ZNF512B
